Organism: Homo sapiens

Transport
Ammonia: Cytoplasm => Mitochondrial Matrix; transporter in Mitochondrial Inner Membrane

Function
Forms a water-specific channel; mercury-sensitive. Not permeable to glycerol or urea.

Enzyme or complex: Aquaporin-8 (AQP8, UniProt O94778)